Organism: Mus musculus
Source: miRTarBase
Content: experimentally tested microRNA to target interactions; genes are those of the organism named

Repressed targets with strong evidence (8):
- Sema4b (sema domain, immunoglobulin domain (Ig), transmembrane domain (TM) and short cytoplasmic domain, (semaphorin) 4B): Luciferase reporter assay, Northern blot, qRT-PCR, Western blot; Luciferase reporter assay, Northern blot, qRT-PCR, Western blot, HITS-CLIP (site GGGAUUAAAGGCGUGUGCCACCACUGCCC, GGAUUAAAGGCGUGUGCCACCACU); PMID 23047694, 21258322
- Tubb4b (tubulin, beta 4B class IVB): Luciferase reporter assay, RNA-seq, qRT-PCR; PMID 34039711
- Met (met proto-oncogene, receptor tyrosine kinase): Luciferase reporter assay; PMID 24906954
- Vcl (vinculin): Luciferase reporter assay, Northern blot, qRT-PCR, Western blot; PMID 23047694
- Bdnf (brain derived neurotrophic factor): Sequencing, luciferasereporterassay, westernblotting, qrt-pcr; PMID 19536157, 33654403
- Cdk6 (cyclin dependent kinase 6): Luciferase reporter assay, qRT-PCR, Western blot; PMID 22909339
- Pofut1 (protein O-fucosyltransferase 1): Luciferase reporter assay, Northern blot, qRT-PCR, Western blot; PMID 23047694
- Bcl6 (B cell leukemia/lymphoma 6): Luciferase reporter assay, Northern blot, qRT-PCR, Western blot; PMID 23047694

Weak evidence from HITS-CLIP, PMID 19536157 (1):
- Prex2 (phosphatidylinositol-3,4,5-trisphosphate-dependent Rac exchange factor 2)

Weak evidence from HITS-CLIP, PMID 21258322 (26):
Zfp317, Dusp11, Bloc1s3, Sco1, Phc3, Slc35e2, Zfp446, Epb42, Trmt10a, Pin1, Mapre1, Sgk3, Ctsa, Siral2, Smco1, B3glct, Mbd4, Trim36, Cnnm3, Cenpl, Cd93, Cercam, Rheb, Wipf2, Ankrd28,
Rab11b

Weak evidence from HITS-CLIP, PMID 23142080 (10):
Cemip Fyco1 Med22 Rgs17 Shisa7 St6galnac3 Tbc1d2 Ubp1 Vps9d1 Ywhag

Weak evidence from HITS-CLIP, PMID 25083871 (2):
Mrm3, Dnase2a

microRNA: mmu-miR-34b-5p
